A KEGG ortholog group

Pathways:
  Oxidative phosphorylation (map00190)

Functional classification:
  Enzymes > 3. Hydrolases > 3.6  Acting on acid anhydrides > 3.6.1  In phosphorus-containing anhydrides > 3.6.1.1  inorganic diphosphatase

This ortholog is pyrophosphatase PpaX.
KEGG ortholog K06019
Symbol: ppaX
EC: 3.6.1.1

Genes in model organisms:
  Bacillus subtilis subsp. subtilis 168: hprP

Cross-references:
  COG: COG0546
  GO: 0004427

References:
  Mijakovic I et al. Pyrophosphate-producing protein dephosphorylation by HPr kinase/phosphorylase: a relic of early life? Proc Natl Acad Sci U S A 99:13442-7 (2002) doi:10.1073/pnas.212410399
